Pathway: peptidyl-diphthamide biosynthesis
Organism: Methanocella arvoryzae (strain DSM 22066 / NBRC 105507 / MRE50)

Class: Protein modification

Member: Diphthine synthase, gene dphB (UNCMA_00610), UniProt Q0W085, EC 2.1.1.98
  2-[(3S)-amino-3-carboxypropyl]-L-histidyl-[translation elongation factor 2] + 3 S-adenosyl-L-methionine = diphthine-[translation elongation factor 2] + 3 S-adenosyl-L-homocysteine + 3 H(+) [RHEA:36415]
  Evidence for the pathway: by sequence model
